Regulon: SO0072 regulon
Organism: Shewanella denitrificans OS217
Source: RegPrecise 3
Regulator type: Transcription factor
Regulation mode: repressor
Size: 7 genes in 2 operons
Method: comparative genomics reconstruction; positions are relative to the first gene's start codon
Biological process: Hypothetical ABC transporter
Regulator family: GntR/Others
Regulator locus tag: Sden_0069
Regulog: SO0072 - Shewanellaceae

Regulated operons:
Operon PF00561-COG4555-COG1668-SO0068
  Site: TGTATTAATTCATTGATACA at -73 (score 6.9)
  PF00561 (Sden_0068): Hydrolase, alpha/beta hydrolase fold family
  COG4555 (Sden_0067): Putative ABC-type Na+ transport system, ATPase component
  COG1668 (Sden_0066): Predicted ABC-type Na+ efflux pump, permease component
  SO0068 (Sden_0065): hypothetical protein
Operon SO0072-SO0073-SO0074
  Site: TGTATCAATGAATTAATACA at -34 (score 6.9)
  SO0072 (Sden_0069): Transcriptional regulator, GntR family, YtrA subfamily
  SO0073 (Sden_0070): ABC transporter, ATP-binding protein
  SO0074 (Sden_0071): ABC transporter permease protein
